choline degradation I

Organism: Homo sapiens
Source: HumanCyc (gene list; steps from MetaCyc)

Reaction steps:
1. choline + an oxidized electron carrier <=> betaine aldehyde + a reduced two electron carrier (EC 1.1.99.1; CHD-RXN)
   enzyme: choline dehydrogenase, encoded by CHDH
2. betaine aldehyde + NAD+ + H2O => 2 H+ + glycine betaine + NADH (EC 1.2.1.8; BADH-RXN)
   enzyme: betaine aldehyde dehydrogenase, encoded by ALDH7A1

Genes (2): CHDH, ALDH7A1

Identifier: CHOLINE-BETAINE-ANA-PWY
Synonyms: choline betaine anabolism
Pathway class: Choline Degradation
Part of: choline-O-sulfate degradation
Expected taxonomic range: Metazoa; Viridiplantae; Pseudomonadota
References: PMID 18429940, 7888620, 6406829, 21769646, 12107149, 3290197, 21793308, 17924116

Summary (from the reference record of this pathway):
General Background

Bacteria and plants often accumulates choline, since it can easily be converted to glycine betaine, a common osmoprotectant [Le84]. Many organisms can also use choline as a sole source for both carbon and nitrogen by catabolizing it via glycine betaine [PMID 3290197, 6406829] (see glycine betaine degradation I).

While the conversion of choline to glycine betaine for the purpose of accumulating the latter as an osmoprotectant is considered biosynthetic (see glycine betaine biosynthesis I (Gram-negative bacteria), glycine betaine biosynthesis II (Gram-positive bacteria), and glycine betaine biosynthesis III (plants)), the conversion of choline to glycine betaine for the purpose of further catabolism should be considered as a choline degradation pathway. Two such pathways have been demonstrated: Certain Gram-negative bacteria such as Synrhizobium meliloti, as well as some plants, degrade choline to glycine betaine using a combination of two different dehydrogenases (this pathway), while certain Gram-positive bacteria, as well as certain fungi, achieve this by the activity of a single enzyme, choline oxidase (see choline degradation II).

About This Pathway

The conversion of choline to glycine betaine in this pathway is performed by the action of two dehydrogenases. Choline dehydrogenase converts choline to betaine aldehyde, while betaine aldehyde dehydrogenase converts the aldehyde to glycine betaine.

It has been proposed that choline degradation in R. meliloti can be used as a mechanism for osmoregulation. When the bacteria grow at normal osmolarity conditions, they degrade choline, using it as a carbon and nitrogen source. However, under inhibiting osmotical conditions, enzyme activities that lead to glycine betaine degradation decrease, while enzyme activities that convert choline to glycine betaine either remain constant or increase. In this way, a high concentration of glycine betaine can be maintained in osmotically stressed cells [PMID 3290197].

Similarly, while Pseudomonas aeruginosa catabolizes both choline and glycine betaine under low osmolarity conditions, it accumulates the latter under high osmolarity, presumably by down regulating the enzyme glycine betaine transmethylase, which converts glycine betaine to N,N-dimethylglycine (DMG), while maintaining the activity of the enzymes of this pathway [PMID 12107149].

In the plant Hordeum vulgare the formation and accumulation of glycine betaine via choline degradation was studied under salt and low temperature stress conditions [PMID 21769646]. GB accumulation increased under salt stress. The first step is catalyzed by peroxisomal choline monooxygenase (CMO) which converts choline to glycine betaine with NADPH as the co-factor. In barley, interestingly, this enzyme's localization is restricted to perioxisomes whereas in spinach and other higher plants it is localized in the chloroplast. Plant choline degradation pathways differ from bacterial pathways primarily due to the cellular localization of the two enzymes [PMID 18429940]. This in turn determines how and when the enzymes are regulated under stress conditions and during recycling of compounds. Expression pattern of the two enzymes, CMO and betaine aldehyde dehydrogenase (BADH), varied; CMO was abundant in leaves and BADH was abundant in awn and florets [PMID 7888620]. As many plants do not synthesis GB, studies are underway to find out how and where this compound is produced, transported and degraded [PMID 21793308, 17924116] so effective bioengineering strategies can be worked out.
